methacrylaldehyde (part 5 of 27)
Homo sapiens, Comparative Toxicogenomics Database, MeSH C039175

- [Acrolein co-treated with methacrylaldehyde co-treated with alpha-pinene co-treated with Ozone] results in increased expression of CEMP1 mRNA (PMID 32699268)
- [Air Pollutants results in increased abundance of [Acrolein co-treated with methacrylaldehyde co-treated with alpha-pinene co-treated with Ozone]] which results in increased expression of CEMP1 mRNA (PMID 32699268)
- [Acrolein co-treated with methacrylaldehyde co-treated with alpha-pinene co-treated with Ozone] results in increased oxidation of CENPF mRNA (PMID 32699268)
- [Air Pollutants results in increased abundance of [Acrolein co-treated with methacrylaldehyde co-treated with alpha-pinene co-treated with Ozone]] which results in increased oxidation of CENPF mRNA (PMID 32699268)
- [Acrolein co-treated with methacrylaldehyde co-treated with alpha-pinene co-treated with Ozone] results in increased oxidation of CENPT mRNA (PMID 32699268)
- [Air Pollutants results in increased abundance of [Acrolein co-treated with methacrylaldehyde co-treated with alpha-pinene co-treated with Ozone]] which results in increased oxidation of CENPT mRNA (PMID 32699268)
- [Acrolein co-treated with methacrylaldehyde co-treated with alpha-pinene co-treated with Ozone] results in increased oxidation of CENPV mRNA (PMID 32699268)
- [Air Pollutants results in increased abundance of [Acrolein co-treated with methacrylaldehyde co-treated with alpha-pinene co-treated with Ozone]] which results in increased oxidation of CENPV mRNA (PMID 32699268)
- [Acrolein co-treated with methacrylaldehyde co-treated with alpha-pinene co-treated with Ozone] results in increased expression of CEP120 mRNA (PMID 32699268)
- [Air Pollutants results in increased abundance of [Acrolein co-treated with methacrylaldehyde co-treated with alpha-pinene co-treated with Ozone]] which results in increased expression of CEP120 mRNA (PMID 32699268)
- [Acrolein co-treated with methacrylaldehyde co-treated with alpha-pinene co-treated with Ozone] results in increased oxidation of CEP128 mRNA (PMID 32699268)
- [Air Pollutants results in increased abundance of [Acrolein co-treated with methacrylaldehyde co-treated with alpha-pinene co-treated with Ozone]] which results in increased oxidation of CEP128 mRNA (PMID 32699268)
- [Acrolein co-treated with methacrylaldehyde co-treated with alpha-pinene co-treated with Ozone] results in increased oxidation of CEP152 mRNA (PMID 32699268)
- [Air Pollutants results in increased abundance of [Acrolein co-treated with methacrylaldehyde co-treated with alpha-pinene co-treated with Ozone]] which results in increased oxidation of CEP152 mRNA (PMID 32699268)
- [Acrolein co-treated with methacrylaldehyde co-treated with alpha-pinene co-treated with Ozone] results in increased oxidation of CEP350 mRNA (PMID 32699268)
- [Acrolein co-treated with methacrylaldehyde co-treated with Ozone] results in increased oxidation of CEP350 mRNA (PMID 32845096)
- [Air Pollutants results in increased abundance of [Acrolein co-treated with methacrylaldehyde co-treated with alpha-pinene co-treated with Ozone]] which results in increased oxidation of CEP350 mRNA (PMID 32699268)
- [Acrolein co-treated with methacrylaldehyde co-treated with alpha-pinene co-treated with Ozone] results in increased expression of CEP57 mRNA (PMID 32699268)
- [Air Pollutants results in increased abundance of [Acrolein co-treated with methacrylaldehyde co-treated with alpha-pinene co-treated with Ozone]] which results in increased expression of CEP57 mRNA (PMID 32699268)
- [Acrolein co-treated with methacrylaldehyde co-treated with alpha-pinene co-treated with Ozone] results in decreased expression of and results in increased oxidation of CEP78 mRNA (PMID 32699268)
- [Air Pollutants results in increased abundance of [Acrolein co-treated with methacrylaldehyde co-treated with alpha-pinene co-treated with Ozone]] which results in decreased expression of and results in increased oxidation of CEP78 mRNA (PMID 32699268)
- [Acrolein co-treated with methacrylaldehyde co-treated with alpha-pinene co-treated with Ozone] results in increased oxidation of CEP85 mRNA (PMID 32699268)
- [Acrolein co-treated with methacrylaldehyde co-treated with Ozone] results in increased oxidation of CEP85 mRNA (PMID 32845096)
- [Air Pollutants results in increased abundance of [Acrolein co-treated with methacrylaldehyde co-treated with alpha-pinene co-treated with Ozone]] which results in increased oxidation of CEP85 mRNA (PMID 32699268)
- [Acrolein co-treated with methacrylaldehyde co-treated with alpha-pinene co-treated with Ozone] affects the expression of CEPT1 mRNA (PMID 32699268)
- [Acrolein co-treated with methacrylaldehyde co-treated with Ozone] results in decreased expression of CEPT1 mRNA (PMID 32845096)
- [Air Pollutants results in increased abundance of [Acrolein co-treated with methacrylaldehyde co-treated with alpha-pinene co-treated with Ozone]] which affects the expression of CEPT1 mRNA (PMID 32699268)
- [Acrolein co-treated with methacrylaldehyde co-treated with alpha-pinene co-treated with Ozone] results in increased oxidation of CES2 mRNA (PMID 32699268)
- [Air Pollutants results in increased abundance of [Acrolein co-treated with methacrylaldehyde co-treated with alpha-pinene co-treated with Ozone]] which results in increased oxidation of CES2 mRNA (PMID 32699268)
- [Acrolein co-treated with methacrylaldehyde co-treated with alpha-pinene co-treated with Ozone] results in increased expression of CETN3 mRNA (PMID 32699268)
- [Air Pollutants results in increased abundance of [Acrolein co-treated with methacrylaldehyde co-treated with alpha-pinene co-treated with Ozone]] which results in increased expression of CETN3 mRNA (PMID 32699268)
- [Acrolein co-treated with methacrylaldehyde co-treated with Ozone] results in increased oxidation of CFL1 mRNA (PMID 32845096)
- [Acrolein co-treated with methacrylaldehyde co-treated with Ozone] results in increased expression of CFLAR mRNA (PMID 32845096)
- [Acrolein co-treated with methacrylaldehyde co-treated with alpha-pinene co-treated with Ozone] results in increased oxidation of CHCHD3 mRNA (PMID 32699268)
- [Air Pollutants results in increased abundance of [Acrolein co-treated with methacrylaldehyde co-treated with alpha-pinene co-treated with Ozone]] which results in increased oxidation of CHCHD3 mRNA (PMID 32699268)
- [Acrolein co-treated with methacrylaldehyde co-treated with alpha-pinene co-treated with Ozone] results in increased oxidation of CHCHD6 mRNA (PMID 32699268)
- [Air Pollutants results in increased abundance of [Acrolein co-treated with methacrylaldehyde co-treated with alpha-pinene co-treated with Ozone]] which results in increased oxidation of CHCHD6 mRNA (PMID 32699268)
- [Acrolein co-treated with methacrylaldehyde co-treated with alpha-pinene co-treated with Ozone] results in increased oxidation of CHCHD7 mRNA (PMID 32699268)
- [Air Pollutants results in increased abundance of [Acrolein co-treated with methacrylaldehyde co-treated with alpha-pinene co-treated with Ozone]] which results in increased oxidation of CHCHD7 mRNA (PMID 32699268)
- [Acrolein co-treated with methacrylaldehyde co-treated with alpha-pinene co-treated with Ozone] results in increased oxidation of CHD2 mRNA (PMID 32699268)
- [Air Pollutants results in increased abundance of [Acrolein co-treated with methacrylaldehyde co-treated with alpha-pinene co-treated with Ozone]] which results in increased oxidation of CHD2 mRNA (PMID 32699268)
- [Acrolein co-treated with methacrylaldehyde co-treated with alpha-pinene co-treated with Ozone] results in decreased expression of and results in increased oxidation of CHD3 mRNA (PMID 32699268)
- [Air Pollutants results in increased abundance of [Acrolein co-treated with methacrylaldehyde co-treated with alpha-pinene co-treated with Ozone]] which results in decreased expression of and results in increased oxidation of CHD3 mRNA (PMID 32699268)
- [Acrolein co-treated with methacrylaldehyde co-treated with alpha-pinene co-treated with Ozone] results in decreased expression of and results in increased oxidation of CHD4 mRNA (PMID 32699268)
- [Air Pollutants results in increased abundance of [Acrolein co-treated with methacrylaldehyde co-treated with alpha-pinene co-treated with Ozone]] which results in decreased expression of and results in increased oxidation of CHD4 mRNA (PMID 32699268)
- [Acrolein co-treated with methacrylaldehyde co-treated with alpha-pinene co-treated with Ozone] results in increased oxidation of CHD7 mRNA (PMID 32699268)
- [Air Pollutants results in increased abundance of [Acrolein co-treated with methacrylaldehyde co-treated with alpha-pinene co-treated with Ozone]] which results in increased oxidation of CHD7 mRNA (PMID 32699268)
- [Acrolein co-treated with methacrylaldehyde co-treated with alpha-pinene co-treated with Ozone] affects the expression of and affects the oxidation of CHD8 mRNA (PMID 32699268)
- [Air Pollutants results in increased abundance of [Acrolein co-treated with methacrylaldehyde co-treated with alpha-pinene co-treated with Ozone]] which affects the expression of and affects the oxidation of CHD8 mRNA (PMID 32699268)
- [Acrolein co-treated with methacrylaldehyde co-treated with alpha-pinene co-treated with Ozone] results in increased expression of CHI3L1 mRNA (PMID 32699268)
- [Acrolein co-treated with methacrylaldehyde co-treated with Ozone] results in increased expression of CHI3L1 mRNA (PMID 32845096)
- [Air Pollutants results in increased abundance of [Acrolein co-treated with methacrylaldehyde co-treated with alpha-pinene co-treated with Ozone]] which results in increased expression of CHI3L1 mRNA (PMID 32699268)
- [Acrolein co-treated with methacrylaldehyde co-treated with alpha-pinene co-treated with Ozone] results in increased oxidation of CHMP7 mRNA (PMID 32699268)
- [Acrolein co-treated with methacrylaldehyde co-treated with Ozone] results in increased oxidation of CHMP7 mRNA (PMID 32845096)
- [Air Pollutants results in increased abundance of [Acrolein co-treated with methacrylaldehyde co-treated with alpha-pinene co-treated with Ozone]] which results in increased oxidation of CHMP7 mRNA (PMID 32699268)
- [Acrolein co-treated with methacrylaldehyde co-treated with alpha-pinene co-treated with Ozone] results in increased oxidation of CHN1 mRNA (PMID 32699268)
- [Air Pollutants results in increased abundance of [Acrolein co-treated with methacrylaldehyde co-treated with alpha-pinene co-treated with Ozone]] which results in increased oxidation of CHN1 mRNA (PMID 32699268)
- [Acrolein co-treated with methacrylaldehyde co-treated with alpha-pinene co-treated with Ozone] results in decreased expression of CHORDC1 mRNA (PMID 32699268)
- [Air Pollutants results in increased abundance of [Acrolein co-treated with methacrylaldehyde co-treated with alpha-pinene co-treated with Ozone]] which results in decreased expression of CHORDC1 mRNA (PMID 32699268)
- [Acrolein co-treated with methacrylaldehyde co-treated with alpha-pinene co-treated with Ozone] results in increased expression of CHTF18 mRNA (PMID 32699268)
- [Acrolein co-treated with methacrylaldehyde co-treated with Ozone] results in increased expression of CHTF18 mRNA (PMID 32845096)
- [Air Pollutants results in increased abundance of [Acrolein co-treated with methacrylaldehyde co-treated with alpha-pinene co-treated with Ozone]] which results in increased expression of CHTF18 mRNA (PMID 32699268)
- [Acrolein co-treated with methacrylaldehyde co-treated with alpha-pinene co-treated with Ozone] results in increased oxidation of CIAO3 mRNA (PMID 32699268)
- [Air Pollutants results in increased abundance of [Acrolein co-treated with methacrylaldehyde co-treated with alpha-pinene co-treated with Ozone]] which results in increased oxidation of CIAO3 mRNA (PMID 32699268)
- [Acrolein co-treated with methacrylaldehyde co-treated with alpha-pinene co-treated with Ozone] results in increased expression of and results in increased oxidation of CIZ1 mRNA (PMID 32699268)
- [Air Pollutants results in increased abundance of [Acrolein co-treated with methacrylaldehyde co-treated with alpha-pinene co-treated with Ozone]] which results in increased expression of and results in increased oxidation of CIZ1 mRNA (PMID 32699268)
- [Acrolein co-treated with methacrylaldehyde co-treated with alpha-pinene co-treated with Ozone] results in increased oxidation of CKAP5 mRNA (PMID 32699268)
- [Air Pollutants results in increased abundance of [Acrolein co-treated with methacrylaldehyde co-treated with alpha-pinene co-treated with Ozone]] which results in increased oxidation of CKAP5 mRNA (PMID 32699268)
- [Acrolein co-treated with methacrylaldehyde co-treated with alpha-pinene co-treated with Ozone] results in increased oxidation of CLASP1 mRNA (PMID 32699268)
- [Air Pollutants results in increased abundance of [Acrolein co-treated with methacrylaldehyde co-treated with alpha-pinene co-treated with Ozone]] which results in increased oxidation of CLASP1 mRNA (PMID 32699268)
- [Acrolein co-treated with methacrylaldehyde co-treated with alpha-pinene co-treated with Ozone] results in increased expression of and results in increased oxidation of CLASRP mRNA (PMID 32699268)
- [Acrolein co-treated with methacrylaldehyde co-treated with Ozone] results in increased expression of CLASRP mRNA (PMID 32845096)
- [Air Pollutants results in increased abundance of [Acrolein co-treated with methacrylaldehyde co-treated with alpha-pinene co-treated with Ozone]] which results in increased expression of and results in increased oxidation of CLASRP mRNA (PMID 32699268)
- [Acrolein co-treated with methacrylaldehyde co-treated with alpha-pinene co-treated with Ozone] results in increased oxidation of CLCN3 mRNA (PMID 32699268)
- [Air Pollutants results in increased abundance of [Acrolein co-treated with methacrylaldehyde co-treated with alpha-pinene co-treated with Ozone]] which results in increased oxidation of CLCN3 mRNA (PMID 32699268)
- [Acrolein co-treated with methacrylaldehyde co-treated with alpha-pinene co-treated with Ozone] results in decreased expression of and results in increased oxidation of CLCN7 mRNA (PMID 32699268)
- [Acrolein co-treated with methacrylaldehyde co-treated with Ozone] results in increased expression of CLCN7 mRNA (PMID 32845096)
- [Air Pollutants results in increased abundance of [Acrolein co-treated with methacrylaldehyde co-treated with alpha-pinene co-treated with Ozone]] which results in decreased expression of and results in increased oxidation of CLCN7 mRNA (PMID 32699268)
- [Acrolein co-treated with methacrylaldehyde co-treated with alpha-pinene co-treated with Ozone] results in increased expression of CLDN11 mRNA (PMID 32699268)
- [Air Pollutants results in increased abundance of [Acrolein co-treated with methacrylaldehyde co-treated with alpha-pinene co-treated with Ozone]] which results in increased expression of CLDN11 mRNA (PMID 32699268)
- [Acrolein co-treated with methacrylaldehyde co-treated with alpha-pinene co-treated with Ozone] results in increased expression of CLDN12 mRNA (PMID 32699268)
- [Air Pollutants results in increased abundance of [Acrolein co-treated with methacrylaldehyde co-treated with alpha-pinene co-treated with Ozone]] which results in increased expression of CLDN12 mRNA (PMID 32699268)
- [Acrolein co-treated with methacrylaldehyde co-treated with alpha-pinene co-treated with Ozone] results in decreased expression of and results in increased oxidation of CLDND1 mRNA (PMID 32699268)
- [Air Pollutants results in increased abundance of [Acrolein co-treated with methacrylaldehyde co-treated with alpha-pinene co-treated with Ozone]] which results in decreased expression of and results in increased oxidation of CLDND1 mRNA (PMID 32699268)
- [Acrolein co-treated with methacrylaldehyde co-treated with alpha-pinene co-treated with Ozone] results in increased oxidation of CLIP1 mRNA (PMID 32699268)
- [Acrolein co-treated with methacrylaldehyde co-treated with Ozone] results in decreased expression of CLIP1 mRNA (PMID 32845096)
- [Air Pollutants results in increased abundance of [Acrolein co-treated with methacrylaldehyde co-treated with alpha-pinene co-treated with Ozone]] which results in increased oxidation of CLIP1 mRNA (PMID 32699268)
- [Acrolein co-treated with methacrylaldehyde co-treated with alpha-pinene co-treated with Ozone] results in increased oxidation of CLIP4 mRNA (PMID 32699268)
- [Air Pollutants results in increased abundance of [Acrolein co-treated with methacrylaldehyde co-treated with alpha-pinene co-treated with Ozone]] which results in increased oxidation of CLIP4 mRNA (PMID 32699268)
- [Acrolein co-treated with methacrylaldehyde co-treated with alpha-pinene co-treated with Ozone] results in decreased expression of and results in increased oxidation of CLK1 mRNA (PMID 32699268)
- [Air Pollutants results in increased abundance of [Acrolein co-treated with methacrylaldehyde co-treated with alpha-pinene co-treated with Ozone]] which results in decreased expression of and results in increased oxidation of CLK1 mRNA (PMID 32699268)
- [Acrolein co-treated with methacrylaldehyde co-treated with alpha-pinene co-treated with Ozone] results in increased oxidation of CLK4 mRNA (PMID 32699268)
- [Air Pollutants results in increased abundance of [Acrolein co-treated with methacrylaldehyde co-treated with alpha-pinene co-treated with Ozone]] which results in increased oxidation of CLK4 mRNA (PMID 32699268)
- [Acrolein co-treated with methacrylaldehyde co-treated with alpha-pinene co-treated with Ozone] results in increased oxidation of CLMP mRNA (PMID 32699268)
- [Air Pollutants results in increased abundance of [Acrolein co-treated with methacrylaldehyde co-treated with alpha-pinene co-treated with Ozone]] which results in increased oxidation of CLMP mRNA (PMID 32699268)
- [Acrolein co-treated with methacrylaldehyde co-treated with alpha-pinene co-treated with Ozone] results in increased expression of and results in increased oxidation of CLN3 mRNA (PMID 32699268)
- [Air Pollutants results in increased abundance of [Acrolein co-treated with methacrylaldehyde co-treated with alpha-pinene co-treated with Ozone]] which results in increased expression of and results in increased oxidation of CLN3 mRNA (PMID 32699268)
- [Acrolein co-treated with methacrylaldehyde co-treated with alpha-pinene co-treated with Ozone] results in increased expression of CLOCK mRNA (PMID 32699268)
- [Air Pollutants results in increased abundance of [Acrolein co-treated with methacrylaldehyde co-treated with alpha-pinene co-treated with Ozone]] which results in increased expression of CLOCK mRNA (PMID 32699268)
- [Acrolein co-treated with methacrylaldehyde co-treated with alpha-pinene co-treated with Ozone] results in increased oxidation of CLPB mRNA (PMID 32699268)
- [Air Pollutants results in increased abundance of [Acrolein co-treated with methacrylaldehyde co-treated with alpha-pinene co-treated with Ozone]] which results in increased oxidation of CLPB mRNA (PMID 32699268)
- [Acrolein co-treated with methacrylaldehyde co-treated with alpha-pinene co-treated with Ozone] results in increased oxidation of CLPP mRNA (PMID 32699268)
- [Air Pollutants results in increased abundance of [Acrolein co-treated with methacrylaldehyde co-treated with alpha-pinene co-treated with Ozone]] which results in increased oxidation of CLPP mRNA (PMID 32699268)
- [Acrolein co-treated with methacrylaldehyde co-treated with alpha-pinene co-treated with Ozone] results in increased oxidation of CLPTM1 mRNA (PMID 32699268)
- [Air Pollutants results in increased abundance of [Acrolein co-treated with methacrylaldehyde co-treated with alpha-pinene co-treated with Ozone]] which results in increased oxidation of CLPTM1 mRNA (PMID 32699268)
- [Acrolein co-treated with methacrylaldehyde co-treated with alpha-pinene co-treated with Ozone] results in decreased expression of CLTCL1 mRNA (PMID 32699268)
- [Air Pollutants results in increased abundance of [Acrolein co-treated with methacrylaldehyde co-treated with alpha-pinene co-treated with Ozone]] which results in decreased expression of CLTCL1 mRNA (PMID 32699268)
- [Acrolein co-treated with methacrylaldehyde co-treated with alpha-pinene co-treated with Ozone] results in decreased expression of CLUH mRNA (PMID 32699268)
- [Air Pollutants results in increased abundance of [Acrolein co-treated with methacrylaldehyde co-treated with alpha-pinene co-treated with Ozone]] which results in decreased expression of CLUH mRNA (PMID 32699268)
- [Acrolein co-treated with methacrylaldehyde co-treated with Ozone] results in increased expression of CNOT3 mRNA (PMID 32845096)
- [Acrolein co-treated with methacrylaldehyde co-treated with alpha-pinene co-treated with Ozone] results in increased oxidation of CNOT8 mRNA (PMID 32699268)
- [Air Pollutants results in increased abundance of [Acrolein co-treated with methacrylaldehyde co-treated with alpha-pinene co-treated with Ozone]] which results in increased oxidation of CNOT8 mRNA (PMID 32699268)
- [Acrolein co-treated with methacrylaldehyde co-treated with alpha-pinene co-treated with Ozone] results in increased oxidation of CNP mRNA (PMID 32699268)
- [Air Pollutants results in increased abundance of [Acrolein co-treated with methacrylaldehyde co-treated with alpha-pinene co-treated with Ozone]] which results in increased oxidation of CNP mRNA (PMID 32699268)
- [Acrolein co-treated with methacrylaldehyde co-treated with alpha-pinene co-treated with Ozone] results in increased oxidation of CNTNAP1 mRNA (PMID 32699268)
- [Air Pollutants results in increased abundance of [Acrolein co-treated with methacrylaldehyde co-treated with alpha-pinene co-treated with Ozone]] which results in increased oxidation of CNTNAP1 mRNA (PMID 32699268)
- [Acrolein co-treated with methacrylaldehyde co-treated with alpha-pinene co-treated with Ozone] results in increased expression of CNTRL mRNA (PMID 32699268)
- [Acrolein co-treated with methacrylaldehyde co-treated with Ozone] results in increased expression of CNTRL mRNA (PMID 32845096)
- [Air Pollutants results in increased abundance of [Acrolein co-treated with methacrylaldehyde co-treated with alpha-pinene co-treated with Ozone]] which results in increased expression of CNTRL mRNA (PMID 32699268)
- [Acrolein co-treated with methacrylaldehyde co-treated with alpha-pinene co-treated with Ozone] results in increased oxidation of COG2 mRNA (PMID 32699268)
- [Air Pollutants results in increased abundance of [Acrolein co-treated with methacrylaldehyde co-treated with alpha-pinene co-treated with Ozone]] which results in increased oxidation of COG2 mRNA (PMID 32699268)
- [Acrolein co-treated with methacrylaldehyde co-treated with alpha-pinene co-treated with Ozone] results in decreased expression of COG4 mRNA (PMID 32699268)
- [Acrolein co-treated with methacrylaldehyde co-treated with Ozone] results in increased oxidation of COG4 mRNA (PMID 32845096)
- [Air Pollutants results in increased abundance of [Acrolein co-treated with methacrylaldehyde co-treated with alpha-pinene co-treated with Ozone]] which results in decreased expression of COG4 mRNA (PMID 32699268)
- [Acrolein co-treated with methacrylaldehyde co-treated with alpha-pinene co-treated with Ozone] results in decreased expression of and results in increased oxidation of COL12A1 mRNA (PMID 32699268)
- [Air Pollutants results in increased abundance of [Acrolein co-treated with methacrylaldehyde co-treated with alpha-pinene co-treated with Ozone]] which results in decreased expression of and results in increased oxidation of COL12A1 mRNA (PMID 32699268)
- [Acrolein co-treated with methacrylaldehyde co-treated with alpha-pinene co-treated with Ozone] results in decreased expression of and results in increased oxidation of COL17A1 mRNA (PMID 32699268)
- [Air Pollutants results in increased abundance of [Acrolein co-treated with methacrylaldehyde co-treated with alpha-pinene co-treated with Ozone]] which results in decreased expression of and results in increased oxidation of COL17A1 mRNA (PMID 32699268)
- [Acrolein co-treated with methacrylaldehyde co-treated with alpha-pinene co-treated with Ozone] results in increased expression of COL1A1 mRNA (PMID 32699268)
- [Acrolein co-treated with methacrylaldehyde co-treated with Ozone] results in increased expression of COL1A1 mRNA (PMID 32845096)
- [Air Pollutants results in increased abundance of [Acrolein co-treated with methacrylaldehyde co-treated with alpha-pinene co-treated with Ozone]] which results in increased expression of COL1A1 mRNA (PMID 32699268)
- [Acrolein co-treated with methacrylaldehyde co-treated with Ozone] results in increased expression of COL4A5 mRNA (PMID 32845096)
- [Acrolein co-treated with methacrylaldehyde co-treated with alpha-pinene co-treated with Ozone] affects the expression of and affects the oxidation of COL4A6 mRNA (PMID 32699268)
- [Acrolein co-treated with methacrylaldehyde co-treated with Ozone] results in increased oxidation of COL4A6 mRNA (PMID 32845096)
- [Air Pollutants results in increased abundance of [Acrolein co-treated with methacrylaldehyde co-treated with alpha-pinene co-treated with Ozone]] which affects the expression of and affects the oxidation of COL4A6 mRNA (PMID 32699268)
- [Acrolein co-treated with methacrylaldehyde co-treated with alpha-pinene co-treated with Ozone] results in decreased expression of COL5A2 mRNA (PMID 32699268)
- [Air Pollutants results in increased abundance of [Acrolein co-treated with methacrylaldehyde co-treated with alpha-pinene co-treated with Ozone]] which results in decreased expression of COL5A2 mRNA (PMID 32699268)
- [Acrolein co-treated with methacrylaldehyde co-treated with alpha-pinene co-treated with Ozone] results in increased oxidation of COPA mRNA (PMID 32699268)
- [Air Pollutants results in increased abundance of [Acrolein co-treated with methacrylaldehyde co-treated with alpha-pinene co-treated with Ozone]] which results in increased oxidation of COPA mRNA (PMID 32699268)
- [Acrolein co-treated with methacrylaldehyde co-treated with alpha-pinene co-treated with Ozone] results in increased oxidation of COPG2 mRNA (PMID 32699268)
- [Air Pollutants results in increased abundance of [Acrolein co-treated with methacrylaldehyde co-treated with alpha-pinene co-treated with Ozone]] which results in increased oxidation of COPG2 mRNA (PMID 32699268)
- [Acrolein co-treated with methacrylaldehyde co-treated with alpha-pinene co-treated with Ozone] results in increased oxidation of COPS4 mRNA (PMID 32699268)
- [Air Pollutants results in increased abundance of [Acrolein co-treated with methacrylaldehyde co-treated with alpha-pinene co-treated with Ozone]] which results in increased oxidation of COPS4 mRNA (PMID 32699268)
- [Acrolein co-treated with methacrylaldehyde co-treated with alpha-pinene co-treated with Ozone] results in increased oxidation of COPZ1 mRNA (PMID 32699268)
- [Air Pollutants results in increased abundance of [Acrolein co-treated with methacrylaldehyde co-treated with alpha-pinene co-treated with Ozone]] which results in increased oxidation of COPZ1 mRNA (PMID 32699268)
- [Acrolein co-treated with methacrylaldehyde co-treated with alpha-pinene co-treated with Ozone] results in increased expression of CORO1C mRNA (PMID 32699268)
- [Air Pollutants results in increased abundance of [Acrolein co-treated with methacrylaldehyde co-treated with alpha-pinene co-treated with Ozone]] which results in increased expression of CORO1C mRNA (PMID 32699268)
- [Acrolein co-treated with methacrylaldehyde co-treated with alpha-pinene co-treated with Ozone] results in increased expression of CORO7 mRNA (PMID 32699268)
- [Air Pollutants results in increased abundance of [Acrolein co-treated with methacrylaldehyde co-treated with alpha-pinene co-treated with Ozone]] which results in increased expression of CORO7 mRNA (PMID 32699268)
- [Acrolein co-treated with methacrylaldehyde co-treated with alpha-pinene co-treated with Ozone] results in increased oxidation of COX7B mRNA (PMID 32699268)
- [Air Pollutants results in increased abundance of [Acrolein co-treated with methacrylaldehyde co-treated with alpha-pinene co-treated with Ozone]] which results in increased oxidation of COX7B mRNA (PMID 32699268)
- [Acrolein co-treated with methacrylaldehyde co-treated with alpha-pinene co-treated with Ozone] results in increased oxidation of CPEB4 mRNA (PMID 32699268)
- [Air Pollutants results in increased abundance of [Acrolein co-treated with methacrylaldehyde co-treated with alpha-pinene co-treated with Ozone]] which results in increased oxidation of CPEB4 mRNA (PMID 32699268)
- [Acrolein co-treated with methacrylaldehyde co-treated with alpha-pinene co-treated with Ozone] results in decreased expression of CPLANE1 mRNA (PMID 32699268)
- [Air Pollutants results in increased abundance of [Acrolein co-treated with methacrylaldehyde co-treated with alpha-pinene co-treated with Ozone]] which results in decreased expression of CPLANE1 mRNA (PMID 32699268)
